MPL mutation
KEGG variant 4352v1, Homo sapiens
Type: Gain of function
Gene: MPL  MPL proto-oncogene, thrombopoietin receptor

Variations:
mutations; OmimVar: 159530

Networks:
JAK-STAT signaling (nt06518)

Diseases:
Myelofibrosis (H01605)
Essential thrombocythemia (H01612)

References:
Guglielmelli P and Calabresi L. The MPL mutation. Int Rev Cell Mol Biol 365:163-178 (2021) doi:10.1016/bs.ircmb.2021.09.003
Ding J et al. Familial essential thrombocythemia associated with a dominant-positive activating mutation of the c-MPL gene, which encodes for the receptor for thrombopoietin. Blood 103:4198-200 (2004) doi:10.1182/blood-2003-10-3471
Tefferi A. JAK and MPL mutations in myeloid malignancies. Leuk Lymphoma 49:388-97 (2008) doi:10.1080/10428190801895360
